Reaction: H2O + 4-Methylumbelliferyl laurate <-> Dodecanoate + 4-Methylumbelliferone (SABIO-RK)

Actinidia eriantha: carboxylesterase (EC 3.1.1.1), CXE1 (Q0ZPV7). Source: High-resolution crystal structure of plant carboxylesterase AeCXE1, from Actinidia eriantha, and its complex with a high-affinity inhibitor paraoxon (PMID 17256879).
  H2O + 4-Methylumbelliferyl laurate => 4-Methylumbelliferone + Dodecanoate; recombinant; pH 8, 25 °C; Km(4-Methylumbelliferyl laurate) 1.17e-07 ± 2.3e-08 M, kcat 0.01 ± 0.001 s^-1, kcat/Km(4-Methylumbelliferyl laurate) 8.8e+04 ± 1.2e+04 M^-1 s^-1